CYP7B activity, inhibition leads to Locomotor activity, decreased
Key event relationship 1494, AOP-Wiki
Upstream event: CYP7B activity, inhibition
Downstream event: Locomotor activity, decreased

Taxa (evidence): Japanese quail, Cynops pyrrhogaster
Life stages: Adult, reproductively mature
Sex: Male

Part of:
- Inhibition of CYP7B activity leads to decreased reproductive success via decreased locomotor activity (AOP 218)

Description:
CYP7B is expressed in the mammalian brain where it catalyzes synthesis of 7α-hydroxypregnenolone, among other neurosteroids. However, it governs spatial memory and learning rather than locomotor activity. Thus, although CYP7B and 7α-hydroxypregnenolone are present in the brain of vertebrates, there functions are different in mammals and non-mammals.
The importance of CYP7B neurosteroid synthesis is sex dependent in bird and newt. In these species, only male locomotor activity is influenced by CYP7B expression. However, both male and female are affected by CYP7B activity in salmon.

Biological plausibility:
The relationship between CYP7B and locomotor activity is clearly established is quail, newt and salmon. However, the regulation of CYP7B differs in these species.
In diurnal bird such as quail, melatonin secretion during nighttime inhibits CYP7B activity which is reflected by the decreased locomotor activity. Under daylight condition, melatonin secretion is abolished which induces an upregulation of CYP7B and an increase in locomotor activity (Tsutsui et al., 2008).
Oppositely, newt is a nocturnal animal and melatonin secretion acts as an inducer of CYP7B activity. Consequently, CYP7B activity is elevated at night and drives locomotor activity (Koyama et al., 2009).
CYP7B activity is also dependent on the peptide hormone prolactin secreted by the adenohypophysis, at least in male newt. Prolactin is a neuropeptide which secretion varies according to season. In newt, breeding season is characterized by an elevation of locomotor activity which correlates with a peak in brain prolactin concentration.
It is plausible that prolactin induces the same increase in locomotor activity in salmon during homing migration. During this period, both prolactin and CYP7B (7α-hydroxypregnenolone) are known to peak (Haraguchi et al., 2015; Onuma et al., 2010).

Empirical evidence:
- Conazoles are known to cross the blood brain barrier.
- The activity of CYP7B is inhibited by conazoles (Matsunaga et al., 2004; Tsutsui et al., 2008).
- Exposure to ketoconazole inhibited CYP7B activity (decreased 7α-hydroxypregnenolone concentration) and decreased locomotor activity in male quail and newt.
- Depletion of CYP7B substrate (pregnenolone) with intracranial injection of aminoglutethimide (CYPscc inhibitor) decreased locomotor activity in salmon (Haraguchi et al., 2015).
- Penguins treated with voriconazole (6 µg/ml of blood) became lethargic and weak. The side effects dissipated or resolved with discontinuation or dose reduction of voriconazole (Hyatt et al., 2015).

Uncertainties and inconsistencies:
Conazoles are known to inhibit a variety of CYPs. Thus, when an animal is exposed to a chemical of this family, multiple enzymatic targets are likely to be affected. It is plausible that the impacts of the exposure are the result of multiple CYPs inhibition that all converge toward the same phenotype.

Quantitative understanding:
No information is available at this moment.

Taxonomic applicability:
CYP7B is expressed in the mammalian brain where it synthesizes, among others, 7α-hydroxypregnenolone. However, it governs spatial memory and learning rather than locomotor activity. Thus, although CYP7B and 7α-hydroxypregnenolone are present in the brain of vertebrates, there functions are different in mammals and non-mammals.

References:
Haraguchi, S., Yamamoto, Y., Suzuki, Y., Hyung Chang, J., Koyama, T., Sato, M., Mita, M., Ueda, H., and Tsutsui, K. (2015). 7alpha-Hydroxypregnenolone, a key neuronal modulator of locomotion, stimulates upstream migration by means of the dopaminergic system in salmon. Sci Rep 5, 12546.
Hyatt, M.W., Georoff, T.A., Nollens, H.H., Wells, R.L., Clauss, T.M., Ialeggio, D.M., Harms, C.A., and Wack, A.N. (2015). Voriconazole Toxicity in Multiple Penguin Species. J Zoo Wildl Med 46, 880-888.
Koyama, T., Haraguchi, S., Vaudry, H., and Tsutsui, K. (2009). Diurnal changes in the synthesis of the neurosteroid 7alpha-hydroxypregnenolone stimulating locomotor activity in newts. Ann N Y Acad Sci 1163, 444-447.
Matsunaga, M., Ukena, K., Baulieu, E.E., and Tsutsui, K. (2004). 7alpha-Hydroxypregnenolone acts as a neuronal activator to stimulate locomotor activity of breeding newts by means of the dopaminergic system. Proc Natl Acad Sci U S A 101, 17282-17287.
Onuma, T.A., Ban, M., Makino, K., Katsumata, H., Hu, W., Ando, H., Fukuwaka, M.A., Azumaya, T., and Urano, A. (2010). Changes in gene expression for GH/PRL/SL family hormones in the pituitaries of homing chum salmon during ocean migration through upstream migration. Gen Comp Endocrinol 166, 537-548.
Tsutsui, K., Inoue, K., Miyabara, H., Suzuki, S., Ogura, Y., and Haraguchi, S. (2008). 7Alpha-hydroxypregnenolone mediates melatonin action underlying diurnal locomotor rhythms. J Neurosci 28, 2158-2167.